Reactions and enzymes of one metabolic pathway
- kaempferol 3-O-galactosyltransferase (EC 2.4.1.234); cyanidin 3-O-galactosyltransferase (EC 2.4.1.294): UDP-alpha-D-galactose + kaempferol = UDP + kaempferol 3-O-beta-D-galactoside
   note: kaempferol 3-O-galactosyltransferase; natural substrates
   ids: KEGG R06808; MetaCyc 2.4.1.234-RXN; SABIO-RK 8912; BRENDA BR48511
-  (EC 2.4.1): Kaempferol-3-O-galactoside + UDP-glucose <=> Kaempferol 3-O-beta-D-glucosylgalactoside + UDP
   note: flavonol 3-O-galactoside-2''-O-glucosyltransferase; natural substrates
   ids: KEGG R08128; MetaCyc RXN-14108
Gene names in square brackets are Swiss-Prot proteins with that EC number.

Pathway: kaempferol diglycoside biosynthesis (pollen-specific) (MetaCyc pathway; reactions matched in BKMS-react)